Pathway: peptidoglycan biosynthesis
Organism: Burkholderia vietnamiensis (strain G4 / LMG 22486) (Burkholderia cepacia (strain R1808))

Class: Cell wall biogenesis

Member: D-alanine--D-alanine ligase, gene ddl (Bcep1808_0537), UniProt A4JB96, EC 6.3.2.4
  2 D-alanine + ATP = D-alanyl-D-alanine + ADP + phosphate + H(+) [RHEA:11224]
  Cofactors: Mg(2+), Mn(2+)
  Location: Cytoplasm
  Evidence for the pathway: by sequence model
Member: Phospho-N-acetylmuramoyl-pentapeptide-transferase, gene mraY (Bcep1808_0532), UniProt A4JB91, EC 2.7.8.13
  UDP-N-acetyl-alpha-D-muramoyl-L-alanyl-gamma-D-glutamyl-meso-2,6-diaminopimeloyl-D-alanyl-D-alanine + di-trans,octa-cis-undecaprenyl phosphate = di-trans,octa-cis-undecaprenyl diphospho-N-acetyl-alpha-D-muramoyl-L-alanyl-D-glutamyl-meso-2,6-diaminopimeloyl-D-alanyl-D-alanine + UMP [RHEA:28386]
  Cofactors: Mg(2+)
  Location: Cell inner membrane; Multi-pass membrane protein
  Function: Catalyzes the initial step of the lipid cycle reactions in the biosynthesis of the cell wall peptidoglycan: transfers peptidoglycan precursor phospho-MurNAc-pentapeptide from UDP-MurNAc-pentapeptide onto the lipid carrier undecaprenyl phosphate, yielding undecaprenyl-pyrophosphoryl-MurNAc-pentapeptide, known as lipid I.
  Evidence for the pathway: by sequence model
Member: Biosynthetic peptidoglycan transglycosylase, gene mtgA (Bcep1808_0588), UniProt A4JBE7, EC 2.4.99.28
  [GlcNAc-(1->4)-Mur2Ac(oyl-L-Ala-gamma-D-Glu-L-Lys-D-Ala-D-Ala)](n)-di-trans,octa-cis-undecaprenyl diphosphate + beta-D-GlcNAc-(1->4)-Mur2Ac(oyl-L-Ala-gamma-D-Glu-L-Lys-D-Ala-D-Ala)-di-trans,octa-cis-undecaprenyl diphosphate = [GlcNAc-(1->4)-Mur2Ac(oyl-L-Ala-gamma-D-Glu-L-Lys-D-Ala-D-Ala)](n+1)-di-trans,octa-cis-undecaprenyl diphosphate + di-trans,octa-cis-undecaprenyl diphosphate + H(+) [RHEA:23708]
  Location: Cell inner membrane; Single-pass membrane protein
  Evidence for the pathway: by sequence model
Member: UDP-N-acetylenolpyruvoylglucosamine reductase, gene murB (Bcep1808_2647), UniProt A4JH86, EC 1.3.1.98
  UDP-N-acetyl-alpha-D-muramate + NADP(+) = UDP-N-acetyl-3-O-(1-carboxyvinyl)-alpha-D-glucosamine + NADPH + H(+) [RHEA:12248]
  Cofactors: FAD
  Location: Cytoplasm
  Function: Cell wall formation.
  Evidence for the pathway: by sequence model
Member: UDP-N-acetylmuramate--L-alanine ligase, gene murC (Bcep1808_0536), UniProt A4JB95, EC 6.3.2.8
  UDP-N-acetyl-alpha-D-muramate + L-alanine + ATP = UDP-N-acetyl-alpha-D-muramoyl-L-alanine + ADP + phosphate + H(+) [RHEA:23372]
  Location: Cytoplasm
  Function: Cell wall formation.
  Evidence for the pathway: by sequence model
Member: UDP-N-acetylmuramoylalanine--D-glutamate ligase, gene murD (Bcep1808_0533), UniProt A4JB92, EC 6.3.2.9
  UDP-N-acetyl-alpha-D-muramoyl-L-alanine + D-glutamate + ATP = UDP-N-acetyl-alpha-D-muramoyl-L-alanyl-D-glutamate + ADP + phosphate + H(+) [RHEA:16429]
  Location: Cytoplasm
  Function: Cell wall formation. Catalyzes the addition of glutamate to the nucleotide precursor UDP-N-acetylmuramoyl-L-alanine (UMA).
  Evidence for the pathway: by sequence model
Member: UDP-N-acetylglucosamine--N-acetylmuramyl-(pentapeptide) pyrophosphoryl-undecaprenol N-acetylglucosamine transferase, gene murG (Bcep1808_0535), UniProt A4JB94, EC 2.4.1.227
  di-trans,octa-cis-undecaprenyl diphospho-N-acetyl-alpha-D-muramoyl-L-alanyl-D-glutamyl-meso-2,6-diaminopimeloyl-D-alanyl-D-alanine + UDP-N-acetyl-alpha-D-glucosamine = di-trans,octa-cis-undecaprenyl diphospho-[N-acetyl-alpha-D-glucosaminyl-(1->4)]-N-acetyl-alpha-D-muramoyl-L-alanyl-D-glutamyl-meso-2,6-diaminopimeloyl-D-alanyl-D-alanine + UDP + H(+) [RHEA:31227]
  Location: Cell inner membrane; Peripheral membrane protein; Cytoplasmic side
  Evidence for the pathway: by sequence model
